MNXR178338: RXN-9321.c

Reaction: psoralen (MNXM4091) = 8-hydroxyfuranocoumarin (MNXM489600)
Not balanced or not checked.
Compounds:
- psoralen (MNXM4091; chebi:27616), C11H6O3, charge 0, SMILES O=C1C=CC2=CC3=C(C=C2O1)OC=C3
- 8-hydroxyfuranocoumarin (MNXM489600; seedM:cpd29622)

The same reaction in each source database:
- ModelSEED rxn28477 (RXN-9321.c): Ficusin = 8-hydroxyfuranocoumarin
